MNXR197020: reaction in the MetaNetX namespace

Reaction: 2-hydroxy-3-carboxy-6-oxo-hepta-2,4-dienoate + H(+) = 2,3-dihydroxy-4-toluate + O2
Mass and charge balanced.
Compounds:
- 2-hydroxy-3-carboxy-6-oxo-hepta-2,4-dienoate (MNXM1368571; seedM:cpd32913), C8H6O6, charge -2, SMILES CC(=O)CC=C(C(=O)[O-])C(=O)C(=O)[O-]
- H(+) (MNXM1; mnx:PROTON), H, charge 1, SMILES [H+]
- 2,3-dihydroxy-4-toluate (MNXM165592; metacycM:CPD-19404), C8H7O4, charge -1, SMILES CC1=CC=C(C(=O)[O-])C(O)=C1O
- O2 (MNXM735438; chebi:15379), O2, charge 0, SMILES O=O
EC numbers: 1.13.11.M5

The same reaction in each source database:
- ModelSEED rxn40545: O2 + 2,3-dihydroxy-4-toluate = H+ + 2-hydroxy-3-carboxy-6-oxo-hepta-2,4-dienoate
